The proteins involved in the different pathways related to eicosanoid biosynthesis
Targeted Proteomics of the Eicosanoid Biosynthetic Pathway Completes an Integrated Genomics-Proteomics-Metabolomics Picture of Cellular Metabolism. Eduard Sabidó, et al. Mol Cell Proteomics. 2012 Jul;11(7):M111.014746. PMC3394947, Fig. 1

Schematic representation of the proteins involved in the different pathways related to eicosanoid biosynthesis. Highlighted in color are proteins for which MRM assays have been developed, and among them, dark-colored proteins have been detected and quantified in RAW264.7 murine macrophage whole cell extracts by MRM targeted proteomics. Those proteins for which no MRM assays could be developed are in dark gray.

Automatic matches of the figure's words to Homo sapiens gene names (unchecked): PPARA, ACOX2, PPARG, ACOX3, THAS, PTGES, LTC4S, MGST3, AHR, DPEP2
